MIBiG BGC0002640: thalassomonasin A, thalassomonasin B

Organism: Thalassomonas actiniarum (NCBI taxon 485447)
Biosynthetic class: ribosomal, RiPP
Locus: JYNI01000001.1, positions 221557-226277. Evidence linking the locus to the compound: Heterologous expression; Gene expression correlated with compound production
Annotation: completeness unknown, quality questionable.

Compounds
- thalassomonasin A: C78H118N20O22S3, 1782.7892 Da; SMILES O=C(C(N)C(C)C)NC(C(NC(C(NC(C(NC(C(NC1CSCC(NC2=O)C(NC(C(N3C(C(NC(C(NC(C(NC(C(NC4CC(O)=O)=O)C(C)C)=O)CCC(O)=O)=O)CSCC(NC4=O)C(NC(C(O)=O)CC5=CC=CC=C5)=O)=O)CCC3)=O)CCCCN)=O)=O)CC6=CNC=N6)=O)C(C)C)=O)C(C)C)=O)CSCC(NC1=O)C(NC2C(C)C)=O; bioactivity: Antibiotic (antibacterial) (tested, not observed); structure evidence: MS/MS [doi:10.1111/jam.15491]
- thalassomonasin B: C129H188N34O38S3, 2917.2986 Da; SMILES O=C(NC(C)C(NC(C(C)C)C(NC(C1C)C(NC(CC(C)C)C(NC(CCCCN)C(NC(CC(O)=O)C(NC(CS1)C(NC(CCC(O)=O)C(NC(CC2=CNC=N2)C(NC(C(C)CC)C(N/C(C(N/C(C(NC(CC3=CNC=N3)C(N/C(C(NC(CC4=CC=C(C=C4)O)C(NC(C5C)C(NC(C(C)C)C(NC(C)C(NC(CC6=CNC7=CC=CC=C67)C(NCC(NC(CC(O)=O)C(NC(CS5)C(NC(CCC(N)=O)C(NC(C(C)C)C(NC(CCC(O)=O)C(NC(CCSC)C(O)=O)=O)=O)=O)=O)=O)=O)=O)=O)=O)=O)=O)=O)=C/C)=O)=O)=C\C)=O)=C\C)=O)=O)=O)=O)=O)=O)=O)=O)=O)=O)CN; structure evidence: MS/MS [doi:10.1111/jam.15491]

Genes, in cluster order
- SG35_00845 (KJE43923.1; 1040 aa, - strand): hypothetical protein. predicted role: biosynthetic; domains Lant_dehydr_N, Lant_dehydr_C
- SG35_00850 (KJE43924.1; 399 aa, - strand): hypothetical protein. predicted role: biosynthetic; domains LANC_like

References: PMID 25883295, doi:10.1111/jam.15491